Organism: Pseudomonas aeruginosa PAO1
Location: Cytoplasmic
Specific function: DNA binding

Protein: probable transcriptional regulator (PA1315)